Organism: Homo sapiens
Source: OmniPath curated transcription factor targets

Targets, with the resources that list them (2):
- HBA1 (hemoglobin subunit alpha 1): CollecTRI, SIGNOR; PMID 15269212
- HBG1 (hemoglobin subunit gamma 1): CollecTRI, SIGNOR; PMID 15269212

Transcription factor: HOXB6 (homeobox B6)
